GMPR (Homo sapiens): relations recorded in Recon X
These relations were computed from reaction records, so a cited paper may support only one of the underlying steps.

GMPR catalyses a step that follows the step catalysed by GMPS [PMID 218932, 7706277, 8089153, 8188226, 12009299, 16359702]; GNE [PMID 4310599, 8188226, 11278832, 12009299]; GUK1 [PMID 8188226, 12009299]; HPRT1 [PMID 3008106, 6093778, 6853490, 8188226, 9132023, 12009299]; PDE10A [PMID 218932, 8188226, 8557689, 8786098, 8884271, 9210593 and 16 more]; PDE11A [PMID 218932, 8188226, 8557689, 8786098, 8884271, 9210593 and 16 more]; PDE1B [PMID 218932, 8188226, 8557689, 8786098, 8884271, 9210593 and 16 more]; PDE1C [PMID 8188226, 8786098, 8884271, 9210593, 9419816, 9624146 and 12 more]; PDE3A [PMID 8188226, 8786098, 8884271, 9210593, 9419816, 9624146 and 12 more]; PDE5A [PMID 218932, 8188226, 8557689, 8786098, 8884271, 9210593 and 16 more]; PDE6A [PMID 218932, 1720239, 1722240, 2155175, 2161380, 2473195 and 28 more]; PDE6B [PMID 218932, 1720239, 1722240, 2155175, 2161380, 2473195 and 28 more]; PDE6C [PMID 8188226, 8786098, 8884271, 9210593, 9419816, 9624146 and 12 more]; PDE6D [PMID 8188226, 8786098, 8884271, 9210593, 9419816, 9624146 and 12 more]; PDE6G [PMID 218932, 1720239, 1722240, 2155175, 2161380, 2473195 and 28 more]; PDE6H [PMID 8188226, 8786098, 8884271, 9210593, 9419816, 9624146 and 12 more].
GMPR catalyses a step that precedes the step catalysed by ADSS2 [PMID 218932, 1592113, 8188226, 12009299, 15786719, 16359702]; ATIC [PMID 8188226, 9378707, 11948179, 12009299, 14966129]; CTPS1 [PMID 8188226, 12009299]; DCTD [PMID 7642519, 7685356, 8188226, 12009299]; GLUL [PMID 218932, 8188226, 12009299, 16267323, 16359702, 18005987]; HIBCH [PMID 3888072, 8188226, 12009299]; IMPDH1 [PMID 218932, 7903306, 8188226, 12009299, 16359702, 16464785]; IMPDH2 [PMID 218932, 7903306, 8188226, 12009299, 16359702, 16464785]; LGSN [PMID 8188226, 12009299]; NT5C2 [PMID 218932, 1383219, 2159925, 2549385, 2848805, 8188226 and 7 more]; PNPO [PMID 6380540, 8188226, 12009299]; RHBG [PMID 1417776, 8188226, 8595899, 10444453, 11024028, 12009299 and 3 more]; SLC12A1 [PMID 7629105, 8188226, 8640224, 10617769, 12009299, 12657561 and 1 more]; SLC12A4 [PMID 8188226, 8663127, 10187864, 10347194, 10600773, 12009299 and 2 more]; SLC12A6 [PMID 8188226, 8663127, 10187864, 10347194, 10600773, 12009299 and 2 more]; SLC12A7 [PMID 8188226, 8663127, 10187864, 10347194, 10600773, 12009299 and 2 more]; SLC24A2 [PMID 8188226, 9478004, 10484410, 10662833, 11294880, 12009299 and 2 more]; SLC9A1 [PMID 2536298, 2581505, 7631746, 8188226, 8199403, 8595899 and 3 more]; SLC9A2 [PMID 2536298, 2581505, 7631746, 8188226, 8199403, 8595899 and 3 more]; SLC9A3 [PMID 2536298, 2581505, 7631746, 8188226, 8199403, 8595899 and 3 more].
GMPR controls consumption of guanosine 5'-monophosphate(2-) [PMID 218932, 8188226, 12009299, 16359702].
GMPR controls production of IMP(2-) [PMID 218932, 8188226, 12009299, 16359702]; ammonium [PMID 218932, 8188226, 12009299, 16359702].